NIPSNAP1: innate immunity interactions
Curated in InnateDB. Organism: Homo sapiens.

- Complex of 9 interactors (physical association). coimmunoprecipitation, myeloblast, promyelocytic leukemia cell line, PMID 21876773